A human disease entry

[Genes]
  DARS1 (aspartyl-tRNA synthetase 1)

[Pathways]
  Aminoacyl-tRNA biosynthesis (hsa00970)

This disease is Hypomyelination with brainstem and spinal cord involvement and leg spasticity.
KEGG disease H02433
Category: Inherited metabolic disorder

Hypomyelination with brainstem and spinal cord involvement and leg spasticity (HBSL) is characterized by focal cerebral white matter abnormalities and spinal cord signal abnormalities. HBSL is the result of mutations in DARS, a cytoplasmic tRNA synthetase gene.

[Classification]
  Human diseases in ICD-11 classification > 05 Endocrine, nutritional or metabolic diseases > Metabolic disorders > Inborn errors of metabolism > 5C55  Inborn errors of purine, pyrimidine or nucleotide metabolism

[Cross-references]
  ICD-11: 5C55.Y
  OMIM: 615281

[References]
  Taft RJ et al. Mutations in DARS cause hypomyelination with brain stem and spinal cord involvement and leg spasticity. Am J Hum Genet 92:774-80 (2013) doi:10.1016/j.ajhg.2013.04.006
  Helman G et al. Disease specific therapies in leukodystrophies and leukoencephalopathies. Mol Genet Metab 114:527-36 (2015) doi:10.1016/j.ymgme.2015.01.014
